ScrR regulon
Pseudoalteromonas atlantica T6c, RegPrecise 3

Biological process: Sucrose utilization
Effector: Sucrose
Regulator family: LacI
Regulator locus tag: Patl_3821
Regulog: ScrR - Alteromonadales
Regulator type: Transcription factor
Regulation mode: repressor
Size: 5 genes in 4 operons
Method: comparative genomics reconstruction; positions are relative to the first gene's start codon

Regulated operons:
- scrT. Site: TATCTTAAACGATTAAGTTG at -146 (score 6.4). Genes: scrT (Patl_3819): Predicted sucrose permease, MFS family, FucP subfamily.
- Patl_3822-scrB. Site: AATCTTAAACGTTTAAGATG at -155 (score 6.3). Genes: Patl_3822: Predicted sucrose transporter; scrB (Patl_3823): Sucrose-6-phosphate hydrolase (EC 3.2.1.26).
- ams. Sites: CAACTTAATCGTTTAAGATA at -160 (score 6.4); TAACTTAATCGTTTTAGACA at -31 (score 5.5). Genes: ams (Patl_3820): Amylosucrase (EC 2.4.1.4).
- scrR. Site: CATCTTAAACGTTTAAGATT at -377 (score 6.3). Genes: scrR (Patl_3821): Transcriptional regulator for sucrose utilization, LacI family.
